Probable zinc protease PqqL (pqqL, b1494, UniProt P31828)

Organism: Escherichia coli K-12 MG1655
EC: 3.4.24.-
General function: metalloendopeptidase activity

Gene Ontology:
Function: metal ion binding; metalloendopeptidase activity